Disruption, action potential generation leads to Increased delay in heart electrical conduction
Key event relationship 3404, AOP-Wiki
Upstream event: Disruption, action potential generation
Downstream event: Increased delay in heart electrical conduction

Part of:
- Increased Muscarinic M2 Receptor leading to Arrhythmia (AOP 551)